EC 2.5.1.32: 15-cis-phytoene synthase

Other names: geranylgeranyl-diphosphate geranylgeranyltransferase; phytoene synthetase; prephytoene-diphosphate synthase; PSase
Class: Transferases (EC 2.-.-.-) > Transferring alkyl or aryl groups, other than methyl groups (EC 2.5.-.-) > Transferring alkyl or aryl groups, other than methyl groups (EC 2.5.1.-)
Reaction catalysed:
- 2 (2E,6E,10E)-geranylgeranyl diphosphate = 15-cis-phytoene + 2 diphosphate
Rhea reactions: 2 (2E,6E,10E)-geranylgeranyl diphosphate = 15-cis-phytoene + 2 diphosphate (RHEA:34475)
Comments:
- The enzyme condenses two molecules of geranylgeranyl diphosphate to give prephytoene diphosphate, followed by rearrangement of the cyclopropylcarbinyl intermediate to 15-cis-phytoene.
Cofactors recorded on its proteins: Mn(2+) (6), Mg(2+) (5), ATP (5)
Pathways recorded on its proteins:
- Carotenoid biosynthesis; phytoene biosynthesis; all-trans-phytoene from geranylgeranyl diphosphate (30)
- Carotenoid biosynthesis; beta-carotene biosynthesis (19)
- Carotenoid biosynthesis; phytoene biosynthesis (5)
- Carotenoid biosynthesis; astaxanthin biosynthesis (1)

Swiss-Prot proteins (40 in 35 organisms):
- Arabidopsis thaliana (Mouse-ear cress): PSY1 (P37271)
- Aspergillus niger (strain ATCC MYA-4892 / CBS 513.88 / FGSC A1513): An07g00800 (A2QM49)
- Aspergillus oryzae (strain ATCC 42149 / RIB 40) (Yellow koji mold): AO090020000159 (Q2U4X9)
- Blakeslea trispora (Choanephora trispora): carRA (Q67GH9)
- Capsicum annuum (Capsicum pepper): PSY1 (P37272)
- Colletotrichum graminicola (strain M1.001 / M2 / FGSC 10212) (Maize anthracnose fungus) (Glomerella graminicola): GLRG_02475 (E3Q717)
- Cucumis melo (Muskmelon): PSY (P49293)
- Daucus carota (Wild carrot): PSY (Q9SSU8)
- Enterobacter agglomerans (Erwinia herbicola) (Pantoea agglomerans): crtB (D5KXJ0)
- Fusarium fujikuroi (Bakanae and foot rot disease fungus) (Gibberella fujikuroi): carRA (Q8X0Z1)
- Gibberella fujikuroi (strain CBS 195.34 / IMI 58289 / NRRL A-6831) (Bakanae and foot rot disease fungus) (Fusarium fujikuroi): carRA (S0EQ07)
- Leptosphaeria maculans (strain JN3 / isolate v23.1.3 / race Av1-4-5-6-7-8) (Blackleg fungus) (Phoma lingam): Lema_P114090.1 (E4ZUB5)
- Limnospira platensis (Arthrospira platensis): crtB (O07333)
- Mucor circinelloides f. lusitanicus (Mucor racemosus var. lusitanicus): CARRP (Q9UUQ6)
- Mycosarcoma maydis (Corn smut fungus) (Ustilago maydis): UMAG_06287 (Q4P0S6)
- Nannizzia gypsea (strain ATCC MYA-4604 / CBS 118893) (Arthroderma gypseum): MGYG_02096 (E4UPP6)
- Narcissus pseudonarcissus (Daffodil): PSY (P53797)
- Neurospora crassa (strain ATCC 24698 / 74-OR23-1A / CBS 708.71 / DSM 1257 / FGSC 987): al-2 (P37295)
- Oncidium hybrid cultivar (Orchid): PSY (Q52QW5)
- Oryza sativa subsp. japonica (Rice): PSY1 (Q5Z5B7), PSY2 (Q2QLV9), PSY3 (B6UV92)
- Pantoea ananas (Erwinia uredovora): crtB (P21683)
- Paracoccus sp. (strain N81106 / MBIC 01143) (Agrobacterium aurantiacum): crtB (P54975)
- Parastagonospora nodorum (strain SN15 / ATCC MYA-4574 / FGSC 10173) (Glume blotch fungus) (Phaeosphaeria nodorum): SNOG_00339 (Q0V6M5)
- Phaffia rhodozyma (Yeast) (Xanthophyllomyces dendrorhous): crtYB (Q7Z859)
- Phycomyces blakesleeanus (strain ATCC 8743b / DSM 1359 / FGSC 10004 / NBRC 33097 / NRRL 1555): carRA (Q9P854)
- Podospora anserina (strain S / ATCC MYA-4624 / DSM 980 / FGSC 10383) (Pleurage anserina): Pa_1_15240 (B2ATB0)
- Pyrenophora tritici-repentis (strain Pt-1C-BFP) (Wheat tan spot fungus) (Drechslera tritici-repentis): PTRG_07366 (B2WAQ3)
- Solanum lycopersicum (Tomato) (Lycopersicon esculentum): PSY1 (P08196), PSY2 (P37273)
- Sordaria macrospora (strain ATCC MYA-333 / DSM 997 / K(L3346) / K-hell): SMAC_01277 (D1Z4K7)
- Sporisorium reilianum (strain SRZ2) (Maize head smut fungus): sr13176 (E6ZZ11)
- Streptomyces coelicolor (strain ATCC BAA-471 / A3(2) / M145): crtB/uppS3 (Q9ACU1)
- Synechococcus elongatus (strain ATCC 33912 / PCC 7942 / FACHB-805) (Anacystis nidulans R2): crtB (P37269)
- Synechocystis sp. (strain ATCC 27184 / PCC 6803 / Kazusa): crtB (P37294)
- Trichophyton verrucosum (strain HKI 0517): TRV_03236 (D4D802)
- Zea mays (Maize): PSY1 (P49085), PSY2 (Q6EI12), PSY3 (B0KZ40)
